Organism: Staphylococcus haemolyticus (strain JCSC1435)

Sub-pathway: 1,4-dihydroxy-2-naphthoate from chorismate
Step 2 of 7: 2-succinyl-5-enolpyruvyl-6-hydroxy-3-cyclohexene-1-carboxylate synthase, gene menD (SH1919), UniProt Q4L547, EC 2.2.1.9
  isochorismate + 2-oxoglutarate + H(+) = 5-enolpyruvoyl-6-hydroxy-2-succinyl-cyclohex-3-ene-1-carboxylate + CO2 [RHEA:25593]
  Cofactors: Mg(2+), Mn(2+), thiamine diphosphate
  Function: Catalyzes the thiamine diphosphate-dependent decarboxylation of 2-oxoglutarate and the subsequent addition of the resulting succinic semialdehyde-thiamine pyrophosphate anion to isochorismate to yield 2-succinyl-5-enolpyruvyl-6-hydroxy-3-cyclohexene-1-carboxylate (SEPHCHC).
  Evidence for the pathway: by sequence model
Step 6 of 7: 1,4-dihydroxy-2-naphthoyl-CoA synthase, gene menB (SH1917), UniProt Q4L549, EC 4.1.3.36
  2-succinylbenzoyl-CoA + H(+) = 1,4-dihydroxy-2-naphthoyl-CoA + H2O [RHEA:26562]
  Cofactors: hydrogencarbonate
  Function: Converts o-succinylbenzoyl-CoA (OSB-CoA) to 1,4-dihydroxy-2-naphthoyl-CoA (DHNA-CoA).
  Evidence for the pathway: by sequence model

Pathway: 1,4-dihydroxy-2-naphthoate biosynthesis (quinol/quinone metabolism) in Staphylococcus haemolyticus (strain JCSC1435).
